MNXR183442: N-acetyl-L-cysteine-S-conjugate amidohydrolase (carboxylate-forming)

Reaction: acetate + R-S-Alanine = Mercapturic acid + H2O
Not balanced or not checked.
Compounds:
- acetate (MNXM26; chebi:30089), C2H3O2, charge -1, SMILES CC(=O)[O-]
- R-S-Alanine (MNXM726965; seedM:cpd12344), C3H6NO2S*, charge 0, SMILES [*]SC[C@H]([NH3+])C(=O)[O-]
- Mercapturic acid (MNXM737354; seedM:cpd12526), C5H7NO3S*, charge -1, SMILES [*]SC[C@H](NC(C)=O)C(=O)[O-]
- H2O (WATER; mnx:WATER), H2O, charge 0, SMILES [H]O[H]
EC numbers: 3.5.1.114 (N-acyl-aromatic-L-amino acid amidohydrolase)

The same reaction in each source database:
- ModelSEED rxn40322 (N-acetyl-L-cysteine-S-conjugate amidohydrolase (carboxylate-forming)): H2O + Mercapturic acid = Acetate + R-S-Alanine
